superpathway of seleno-compound metabolism

Source: MetaCyc pathway diagram

Identifier: PWY-6395

Processes:
1. selenate + ATP + 2 H+ => adenosine 5'-phosphoselenate + diphosphate
   catalysed by: ATP sulfurylase [chloroplast]
2. 2 glutathione + adenosine 5'-phosphoselenate => AMP + 3 H+ + selenite + GSSG
3. 2 H+ + 4 glutathione + selenite => GSSG + 3 H2O + selenodiglutathione
4. selenodiglutathione + H+ + NADPH => NADP+ + glutathioselenol + glutathione
5. glutathioselenol + H+ + NADPH => NADP+ + glutathione + hydrogen selenide
6. acetyl-CoA + ser => O-acetyl-L-serine + coenzyme A
   catalysed by: DcsE; SAT1; SAT (inhibited by cys [cytoplasm]); SAT; CysE (inhibited by cys, ser, gly, ala)
7. O-acetyl-L-serine + hydrogen selenide => acetate + L-selenocysteine + H+
   catalysed by: cysteine synthase / selenocysteine synthase
8. O-phospho-L-homoserine + L-selenocysteine => phosphate + L-selenocystathionine
   catalysed by: CGS1
9. H2O + L-selenocystathionine => pyruvate + ammonium + seleno-L-homocysteine
   catalysed by: L-cystathione β-lyase / β L-selenocystathionase
10. seleno-L-homocysteine + 5-methyltetrahydropteroyl tri-L-glutamate => SeMet + tetrahydropteroyl tri-L-glutamate
11. SeMet + SAM => SAH + Se-methyl-Se-L-methionine
   catalysed by: methionine S-methyltransferase / selenomethionine Se-methyltransferase
12. H+ + Se-methyl-Se-L-methionine => dimethylselenopropanoate-amine + CO2
13. H2O + O2 + dimethylselenopropanoate-amine => hydrogen peroxide + 3-dimethylselenopropionaldehyde + ammonium
14. 3-dimethylselenopropionaldehyde + A + H2O => A(H2) + H+ + dimethylselenoniopropanoate
15. dimethylselenoniopropanoate => dimethyl selenide + acrylate + H+
16. Se-methyl-Se-L-methionine => dimethyl selenide
17. L-selenocysteine + SAM => Se-methyl-L-selenocysteine + SAH + H+
   catalysed by: selenocysteine methyltransferase; selenocysteine methyltransferase / homocysteine S-methyltransferase
18. Se-methyl-L-selenocysteine => dimethyl diselenide
